ESEA: Discovering the Dysregulated Pathways based on Edge Set Enrichment Analysis
ESEA: Discovering the Dysregulated Pathways based on Edge Set Enrichment Analysis. Junwei Han, et al. Sci Rep. 2015;5:13044. PMC4533315, Figure 3

(A) Running-sum statistic is calculated by walking down the edge list, and the maximum deviation from zero of the statistic is used as edge enrichment score of the pathway. (B) Core subset of edges are extracted and mapped to the pathway graph. (C) Colorectal cancer pathway in KEGG, and the biological relationships which correspond to the core edges are annotated with red.

Text mining of the figure suggests these Homo sapiens genes: CTNNB1, GSK3B, TCF7L2, PIK3CA, TCF7, PIK3R1, AKT3, BIRC5, PIK3R3, AKT2, PIK3CD, LEF1, PIK3CB, PIK3R2, PIK3CG, AKT1, BAD, CASP9, MYC, MAPK3, BRAF, CCND1, FOS, MAP2K1, MAPK1, RAF1, DCC, CASP3, JUN, RHOA, TGFBR1, MAPK8, RAC2, SMAD2, RALGDS, MAPK9, RAC3, SMAD3, MAPK10, RAC1, BCL2, BAX, SMAD4, HLA-DRB1, APC, MSH2, ACF, LAT, MSH6
